Ortholog: small nucleolar RNA SNOR105/108
KEGG ortholog K27173
Symbol: SNOR105_108

Genes in model organisms:
- Drosophila melanogaster (fruit fly): Dmel_CR34656
- Arabidopsis thaliana (thale cress): AT1G08643, SNOR105, SNOR108
